Valine
Pimephales promelas, Comparative Toxicogenomics Database, MeSH D014633

Effects on cell and tissue processes:
- [N-(1,3-dimethylbutyl)-N'-phenyl-p-phenylenediamine quinone affects amino acid metabolic process] which results in decreased abundance of Valine, in Liver (PMID 37451416)
- [N-(1,3-dimethylbutyl)-N'-phenyl-p-phenylenediamine quinone affects amino acid metabolic process] which results in increased abundance of Valine, in Gills (PMID 37451416)
